4-aminobutanoate degradation I

Organism: Escherichia coli K-12 MG1655
Source: EcoCyc 27.1

Reactions in order:
1. 2-oxoglutarate + 4-aminobutanoate <=> L-glutamate + succinate semialdehyde (EC 2.6.1.19; GABATRANSAM-RXN)
   enzyme: 4-aminobutyrate transaminase, encoded by gabT (b2662); cofactors: pyridoxal 5'-phosphate; inhibited by N-ethylmaleimide, carboxymethoxylamine, hydroxylamine, Hg2+, 5,5'-dithio-bis-2-nitrobenzoate, gabaculine, phenylhydrazine; Km 4-aminobutanoate 197 µM, 4-aminobutanoate 5800 µM, 2-oxoglutarate 1070 µM; evidence: experimental, PMID 4552985, 374339, 2178550, 2178553, 2254272, 2188954, 15723541, 30498244. Note: The enzyme was assayed in a coupled reaction together with GabD [PMID 30498244].
   enzyme: 4-aminobutyrate aminotransferase, encoded by puuE (b1302); cofactors: pyridoxal 5'-phosphate; Km L-glutamate 18000 µM, 4-aminobutanoate 390 µM, N-acetyl-L-ornithine 11600 µM, succinate semialdehyde 57.7 µM, 4-aminobutanoate 1570 µM, 2-oxoglutarate 5100 µM; kcat succinate semialdehyde 8.56 /s, 4-aminobutanoate 39.5 /s; evidence: experimental, PMID 15590624, 20639325, 30498244. Note: The enzyme was assayed in a coupled reaction together with Sad [PMID 30498244].
2. H2O + NAD+ + succinate semialdehyde => 2 H+ + NADH + succinate (EC 1.2.1.24; SUCCINATE-SEMIALDEHYDE-DEHYDROGENASE-RXN)
   enzyme: succinate semialdehyde dehydrogenase (NAD+), encoded by sad (b1525); Km succinate semialdehyde 46.8 µM, NAD+ 37.5 µM; evidence: computational, experimental, PMID 16507154, 17873044, 7009588, 7004491, 20639325, 30498244. Note: The enzyme was first purified from E. coli B [PMID 7011797].  Enzymatic activity is slightly higher with NAD than NADP [PMID 17873044].  The enzyme was assayed in a coupled reaction together with PuuE [PMID 30498244].
   enzyme: succinate-semialdehyde dehydrogenase (NAD+), encoded by puuC (b1300); evidence: experimental, PMID 22636776

Genes (4): gabT, puuE, sad, puuC

Identifier: PWY-6535
Synonyms: γ-amino-butyrate shunt; GABA degradation; 4-aminobutyrate degradation I; 4-aminobutanoic acid degradation I
Pathway class: 4-Aminobutyrate Degradation
Part of: superpathway of 4-aminobutanoate degradation
Linked pathways: succinate -> TCA cycle I (prokaryotic); 4-aminobutanoate -> putrescine degradation II -> putrescine degradation I

Summary:
General Background

4-aminobutanoate (GABA) is the major inhibitory neurotransmitter in the mammalian brain. Recent findings suggest that GABA has a role as a signal molecule in plants as well. 

The most common path for GABA degradation involves transamination to succinate semialdehyde, followed by oxidation to succinate. Different variants of both enzymes are known. The amino-group acceptor for the transamination can be either 2-oxoglutarate (e.g. in mammalian brain) or pyruvate (e.g. in the plant Arabidopsis thaliana). Different variants of the second enzyme, succinate semialdehyde dehydrogenase, were shown to possess different cofactor requirements, for either NAD+, NADP+, or NAD(P)+.

While there is no evidence for a special role for GABA in bacteria, the capability to degrade it exists in many strains. GABA is present in the environment as a product of plant and animal tissue decay, and many bacteria synthesize GABA as an intermediate in the degradation of putrescine (see putrescine degradation). 

The first indication for a bacterial pathway for GABA degradation was found in Pseudomonas fluorescens. While some organisms, like Pseudomonas fluorescens, can grow on GABA as the sole carbon and nitrogen source, others, such as Bacillus subtilis, can grow on it only as a nitrogen source.

About This Pathway

E. coli can utilize putrescine as the sole source of carbon and nitrogen. The enzymes of the putrescine degradation II pathway are inducible by extracellular putrescine, leading to the production of GABA. Both enzymes of this pathway are inducible by putrescine in E. coli [PMID 20639325].

This variant of the pathway includes a 2-oxoglutarate-dependent 4-aminobutyrate transaminase and an NAD+-dependent dehydrogenase. This combination of enzymes has been documented in bacteria and animals and in some plants.

Regarding the hydrogenase, NAD-specific variants have been studied from many bacteria, plant and animals.
